Glycine and Serine Metabolism in Thermotoga maritima MSB8
Subsystem of Published model T_Maritima, a genome-scale metabolic model of Thermotoga maritima MSB8. It holds 3 reactions and 3 genes.
The model file names no subsystems; reactions are grouped by the subsystem or pathway that their identifiers have in BiGG, VMH, KEGG or MetaCyc, so a group may be only a fragment of its pathway.

- L-Serine + 5,6,7,8-Tetrahydrofolate <=> Glycine + H2O + 5,10-Methylenetetrahydrofolate in the cytoplasm. glycine hydroxymethyltransferase, reversible (EC 2.1.2.1), encoded by TM_0720.
- ATP + (R)-Glycerate => D-Glycerate 2-phosphate + ADP + H+ in the cytoplasm. glycerate kinase (EC 2.7.1.165, 2.7.1.31), encoded by TM_1585.
- 3-Phospho-D-glycerate + NAD+ => 3-Phosphohydroxypyruvate + H+ + NADH in the cytoplasm. phosphoglycerate dehydrogenase (EC 1.1.1.95), encoded by TM_0327.

Genes: TM_0720, TM_1585, TM_0327